Protein: Tdg (thymine DNA glycosylase)
Species: Mus musculus
Database: PhosphoSitePlus regulatory sites
Protein type: DNA repair, damage; EC 3.2.2.29; Hydrolase; Nuclear receptor co-regulator
UniProt: P56581

Modified sites with a known effect (7):
- K70 acetylation: EPAPEAPkRRKRKPR | function: molecular association, regulation; acetylation | process: DNA repair, induced; chromatin organization, altered; transcription, induced | protein binding: APE1 (disrupted) | note: histone acetylation | PMID 11864601
- K94 acetylation: PKKPATSkKSGKSTK | function: molecular association, regulation; acetylation; phosphorylation | process: DNA repair, induced; chromatin organization, altered; DNA repair, inhibited; transcription, induced | protein binding: APE1 (disrupted) | other binding: DNA (disrupted) | note: inhibits phosphorylation at other sites; histone acetylation | PMID 11864601; 19966277
- K95 acetylation: KKPATSKkSGKSTKS | function: molecular association, regulation; acetylation; phosphorylation | process: DNA repair, induced; chromatin organization, altered; DNA repair, inhibited; transcription, induced | protein binding: APE1 (disrupted) | other binding: DNA (disrupted) | note: inhibits phosphorylation at other sites; histone acetylation | PMID 11864601; 19966277
- S96 phosphorylation: KPATSKKsGKSTKSK | function: molecular association, regulation; acetylation | process: DNA repair, induced | other binding: DNA (induced) | note: inhibits acetylation at other sites | PMID 19966277
- K98 acetylation: ATSKKSGkSTKSKEK | function: molecular association, regulation; acetylation; phosphorylation | process: DNA repair, induced; chromatin organization, altered; DNA repair, inhibited; transcription, induced | protein binding: APE1 (disrupted) | other binding: DNA (disrupted) | note: inhibits phosphorylation at other sites; histone acetylation | PMID 11864601; 19966277
- S99 phosphorylation: TSKKSGKsTKSKEKQ | function: molecular association, regulation; acetylation | process: DNA repair, induced | other binding: DNA (induced) | note: inhibits acetylation at other sites | PMID 19966277
- K341 sumoylation: DAKKMAVkEEKYDPG | function: molecular association, regulation; intracellular localization | protein binding: CBP (disrupted) | note: negatively regulates POD translocation ; blocks interaction with CBP preventing TDG acetylation | PMID 17060459
